Asparagine degradation
Organism: Saccharomyces cerevisiae. WikiPathways WP432.
Classified as: asparagine metabolic pathway

Like many other amino acids, asparagine may be utilized by S. cerevisiae as a sole source of nitrogen. Catabolism of asparagine for nitrogen involves the action of asparaginases, which hydrolyze the amide group in the side chain of asparagine. This converts asparagine to aspartate and releases an assimilable molecule of ammonia (NH₃). Further nitrogen can be derived from the newly generated aspartate molecule via its reversible conversion to glutamate by aspartate aminotransferases. Glutamate, whose amino group can be hydrolyzed to release ammonia, represents one of the major sources of nitrogen for biosynthetic reactions in S. cerevisiae.

SOURCE: SGD pathways

How the pathway is wired:
- L-asparagine + H₂O is converted to L-aspartate + NH₃ (catalysed by (ASP1, ASP3-1, ASP3-3, ASP3-4, ASP3-2))
- L-aspartate + 2-oxoglutarate is converted to L-glutamate + oxaloacetic acid (catalysed by (AAT2, AAT1))

Members (7): ASP1, ASP3-1, AAT2, ASP3-3, ASP3-4, ASP3-2, AAT1

Compounds: NH₃ (ChEBI 28938), H₂O (ChEBI 15377), oxaloacetic acid (ChEBI 16452), L-aspartate (ChEBI 29991), 2-oxoglutarate (ChEBI 16810), L-glutamate (CAS 56-86-0), L-asparagine (CAS 70-47-3)

References:
- ter Schure EG et al. (2000) The role of ammonia metabolism in nitrogen catabolite repression in Saccharomyces cerevisiae. FEMS Microbiol Rev. PMID 10640599
- asparagine degradation Yeast Pathways. URL https://pathway.yeastgenome.org/YEAST/NEW-IMAGE?type=PATHWAY&object=ASPARAGINE-DEG2-PWY